MIR1182 (Homo sapiens): relations recorded in Comparative Toxicogenomics Database

MIR1182 is affected by benzo[a]pyrene [PMID 27901495].